WNT10A
Organism: Homo sapiens
Protein name: Protein Wnt-10a

Ligands in cell-cell communication lists:
CER1 (Cerberus): listed by OmniPath ligrecextra; inhibition
DKK1 (Dickkopf-related protein 1): listed by OmniPath ligrecextra; inhibition; PMID 11448771, 17804805, 22807036
DKK2 (Dickkopf-related protein 2): listed by OmniPath ligrecextra; inhibition
DKK4 (Dickkopf-related protein 4): listed by OmniPath ligrecextra; inhibition
DRAXIN (Draxin): listed by OmniPath ligrecextra; inhibition
FRZB (Secreted frizzled-related protein 3): listed by OmniPath ligrecextra; inhibition
IGFBP4 (Insulin-like growth factor-binding protein 4): listed by OmniPath ligrecextra; inhibition
NOTUM (Palmitoleoyl-protein carboxylesterase NOTUM): listed by OmniPath ligrecextra; inhibition
PORCN (Protein-serine O-palmitoleoyltransferase porcupine): listed by OmniPath ligrecextra; stimulation
RSPO1 (R-spondin-1): listed by OmniPath ligrecextra; stimulation
RSPO2 (R-spondin-2): listed by OmniPath ligrecextra; stimulation
RSPO3 (R-spondin-3): listed by OmniPath ligrecextra; stimulation
RSPO4 (R-spondin-4): listed by OmniPath ligrecextra; stimulation
SERPINF1 (Pigment epithelium-derived factor): listed by OmniPath ligrecextra; inhibition
SFRP1 (Secreted frizzled-related protein 1): listed by OmniPath ligrecextra; inhibition
SFRP2 (Secreted frizzled-related protein 2): listed by OmniPath ligrecextra; inhibition
SFRP4 (Secreted frizzled-related protein 4): listed by OmniPath ligrecextra; inhibition
SFRP5 (Secreted frizzled-related protein 5): listed by OmniPath ligrecextra; inhibition
SOST (Sclerostin): listed by OmniPath ligrecextra; inhibition
SOSTDC1 (Sclerostin domain-containing protein 1): listed by OmniPath ligrecextra; inhibition
WIF1 (Wnt inhibitory factor 1): listed by OmniPath ligrecextra; inhibition